Organism: Anaeromyxobacter sp. (strain Fw109-5)

Sub-pathway: pyruvate from D-glyceraldehyde 3-phosphate
Step 2 of 5: Phosphoglycerate kinase, gene pgk (Anae109_2281), UniProt A7HCN7, EC 2.7.2.3
  (2R)-3-phosphoglycerate + ATP = (2R)-3-phospho-glyceroyl phosphate + ADP [RHEA:14801]
  Location: Cytoplasm
  Evidence for the pathway: by sequence model
Step 4 of 5: Enolase, gene eno (Anae109_2168), UniProt A7HCC4, EC 4.2.1.11
  (2R)-2-phosphoglycerate = phosphoenolpyruvate + H2O [RHEA:10164]
  Cofactors: Mg(2+)
  Location: Cytoplasm. Secreted. Cell surface
  Evidence for the pathway: by sequence model

Pathway: glycolysis (carbohydrate degradation) in Anaeromyxobacter sp. (strain Fw109-5).
